One subsystem of OptFlux repository model iCM925, a genome-scale metabolic model of an organism that the file does not name: 15 reactions and 24 genes.

- 4hbcoa → 3butcoa + h2o in the cytoplasm. 3BUTCOAI, encoded by Cbei_2100.
- 3butcoa → b2coa in the cytoplasm. 3BUTISOM, encoded by Cbei_2100.
- 3hbcoa-R ⇌ b2coa + h2o in the cytoplasm. 3HBCD, encoded by Cbei_2034 or Cbei_4544.
- b2coa + fdxox + 2 nadh → btcoa + fdxrd + 2 nad in the cytoplasm. Acyl-CoA dehydrogenase (butanoyl-CoA) (EC 1.3.1.44, 1.3.1.9, 1.3.99.2), encoded by Cbei_2883 or Cbei_4542.
- btcoa + pi ⇌ butylphos + coa in the cytoplasm. BCOPBT, encoded by Cbei_0203.
- adp + butylphos → atp + but in the cytoplasm. BUTK, encoded by Cbei_4006 or Cbei_4609 or Cbei_0204.
- aacoa + but → acac + btcoa in the cytoplasm. COAT2, encoded by Cbei_2654 or Cbei_2653 or Cbei_3834 or Cbei_3833 or Cbei_4614 or Cbei_4612.
- btcoa + h + nadh → btal + coa + nad in the cytoplasm. BUTALD, encoded by Cbei_0305.
- btal + h + nadh → butoh + nad in the cytoplasm. BUTOHDx, encoded by Cbei_2421.
- btal + h + nadph → butoh + nadp in the cytoplasm. BUTOHDy, encoded by Cbei_2421.
- 4abut + akg → glu-L + sucsal in the cytoplasm. 4-aminobutyrate transaminase (EC 2.6.1.19), encoded by Cbei_4347.
- h + nadh + sucsal ⇌ 4ohbut + nad in the cytoplasm. ALCDFE, encoded by Cbei_4933.
- alac-S + thmpp ⇌ hethmpp + pyr in the cytoplasm. ALPL, encoded by Cbei_2730 or Cbei_2868 or Cbei_2647 or Cbei_0212.
- aacoa + ac → acac + accoa in the cytoplasm. COAT1, encoded by Cbei_4614 or Cbei_4612.
- diacet + h + nadh ⇌ actn-R + nad in the cytoplasm. SDR, encoded by Cbei_3904.

Genes: Cbei_2100, Cbei_2034, Cbei_4544, Cbei_4347, Cbei_2883, Cbei_4542, Cbei_4933, Cbei_2730, Cbei_2868, Cbei_2647, Cbei_0212, Cbei_0203, Cbei_0305, Cbei_4006, Cbei_4609, Cbei_0204, Cbei_2421, Cbei_4614, Cbei_4612, Cbei_2654, Cbei_2653, Cbei_3834, Cbei_3833, Cbei_3904

Subsystem: Butanoate metabolism